Relations of Homo sapiens GNA14 in Comparative Toxicogenomics Database, through Pathway Commons
Gene-to-gene relations here were derived automatically, often by joining two papers through a shared chemical. They need not mean that one gene acts on the other.

GNA14 has its expression controlled by NOG [PMID 27188386].
GNA14 is affected by 2,3,7,8-tetrachlorodibenzodioxine [PMID 23152189, 33387578]; CGP 52608 [PMID 28238834]; N(alpha)-methyl-L-tryptophan [PMID 31054353]; aflatoxin B1 [PMID 30157460]; arsenite(3-) [PMID 19716837, 23974009]; beauvericin [PMID 32407736]; benzo[a]pyrene [PMID 27901495, 30157460]; bis(2-ethylhexyl) phthalate [PMID 31163220]; carbamazepine [PMID 25979313]; dioxygen [PMID 26516004]; dorsomorphin [PMID 27188386]; enniatin [PMID 32407736]; ethylparaben [PMID 37690743]; mercury dibromide [PMID 26272509, 27188386]; methylarsonous acid [PMID 19716837]; nickel atom [PMID 25583101]; phenylmercury acetate [PMID 26272509, 27188386]; rotenone [PMID 29955902]; silicon dioxide [PMID 25895662]; sodium arsenite [PMID 28589171]; triadimefon [PMID 26705709]; valproic acid [PMID 25979313].
GNA14 is in a complex with RORA.